Chorismate biosynthesis in Chlorobium luteolum (strain DSM 273 / BCRC 81028 / 2530) (Pelodictyon luteolum)

Class: Metabolic intermediate biosynthesis

Sub-pathway: chorismate from D-erythrose 4-phosphate and phosphoenolpyruvate
Step 2 of 7: 3-dehydroquinate synthase, gene aroB (Plut_1407), UniProt Q3B315, EC 4.2.3.4
  7-phospho-2-dehydro-3-deoxy-D-arabino-heptonate = 3-dehydroquinate + phosphate [RHEA:21968]
  Cofactors: Co(2+), Zn(2+), NAD(+)
  Location: Cytoplasm
  Evidence for the pathway: by sequence model
Step 5 of 7: Shikimate kinase, gene aroK (Plut_1406), UniProt Q3B316, EC 2.7.1.71
  shikimate + ATP = 3-phosphoshikimate + ADP + H(+) [RHEA:13121]
  Cofactors: Mg(2+)
  Location: Cytoplasm
  Evidence for the pathway: by sequence model
Step 6 of 7: 3-phosphoshikimate 1-carboxyvinyltransferase, gene aroA (Plut_0284), UniProt Q3B659, EC 2.5.1.19
  3-phosphoshikimate + phosphoenolpyruvate => 5-O-(1-carboxyvinyl)-3-phosphoshikimate + phosphate [RHEA:21256]
  Location: Cytoplasm
  Evidence for the pathway: by sequence model
Step 7 of 7: Chorismate synthase, gene aroC (Plut_1436), UniProt Q3B2Y6, EC 4.2.3.5
  5-O-(1-carboxyvinyl)-3-phosphoshikimate = chorismate + phosphate [RHEA:21020]
  Cofactors: FMNH2
  Function: Catalyzes the anti-1,4-elimination of the C-3 phosphate and the C-6 proR hydrogen from 5-enolpyruvylshikimate-3-phosphate (EPSP) to yield chorismate, which is the branch point compound that serves as the starting substrate for the three terminal pathways of aromatic amino acid biosynthesis. This reaction introduces a second double bond into the aromatic ring system.
  Evidence for the pathway: by sequence model
